Data on one enzyme class from the literature (BRENDA) (part 4 of 5)
Reaction: alpha-D-glucose 1-phosphate = D-glucose 6-phosphate

Variants (continued):
- S309D (activity of mutant enzyme with D-glucose 6-phosphate is 4% compared to activity of wild-type enzyme); Saccharolobus solfataricus [Ray 2005]
- S309N (activity of mutant enzyme with D-glucose 6-phosphate is 27% compared to activity of wild-type enzyme); Saccharolobus solfataricus [Ray 2005]
- S309Q (activity of mutant enzyme with D-glucose 6-phosphate is 22% compared to activity of wild-type enzyme); Saccharolobus solfataricus [Ray 2005]
- S309T (activity of mutant enzyme with D-glucose 6-phosphate is 36% compared to activity of wild-type enzyme); Saccharolobus solfataricus [Ray 2005]
- S309V (activity of mutant enzyme with D-glucose 6-phosphate is 36% compared to activity of wild-type enzyme); Saccharolobus solfataricus [Ray 2005]
- S505R (disease-associated missense variant); Homo sapiens [Muenks 2017]
- T115A (disease-associated missense variant); Homo sapiens [Muenks 2017]
- T19A (disease-associated missense variant); Homo sapiens [Muenks 2017]
- T337M (disease-associated missense variant); Homo sapiens [Muenks 2017]
- T556A (the mutant shows about wild type activity); Homo sapiens [Bae 2014]
- T556E (the mutant shows about wild type activity); Homo sapiens [Bae 2014]
- T559A (the mutant shows about wild type activity); Homo sapiens [Bae 2014]
- T559E (the mutant shows about wild type activity); Homo sapiens [Bae 2014]
- T562A (the mutant shows slightly reduced activity compared to the wild type enzyme); Homo sapiens [Bae 2014]
- T562E (the mutant shows strongly reduced activity compared to the wild type enzyme); Homo sapiens [Bae 2014]

Subunits:
- four-domain architecture, homology modeling, overview; Mycobacterium tuberculosis [Chhabra 2012]
- structure analysis of the active phosphoenzyme, the inactive dephosphoenzyme, and the phosphoenzyme in complex with the substrate analog xylose 1-phosphate, overview; Pseudomonas aeruginosa [Lee 2014]
- x * 49800, about, sequence calculation; Sphingomonas sanxanigenens [Huang 2013]
- x * 60000, SDS-PAGE; Ganoderma lucidum [Hu 2018]
- x * 61000, calculated; Crassostrea gigas [Tanguy 2006]
- x * 61370, calculated from amino acid sequence; Ganoderma lucidum [Hu 2018]
- x * 63000, deduced from nucleotide sequence; Zea mays [Manjunath 1998]
- x * 63300, calculated from amino acid sequence; Coprinopsis cinerea [Zhou 2018]
- x * 63896, calculated from amino acid sequence; Leishmania major [Waugh 2016]
- x * 65000, calculated from amino acid sequence; Homo sapiens [Stiers 2017]
- dimer (1 * 59000 + 1 * 67000); Pisum sativum [Galloway 1994]
- dimer (2 * 31633, sedimentation equilibrium in 6 M guanidine-HCl, sedimentation equilibrium in dodecyl sulfate and 2-mercaptoethanol, SDS-PAGE); Saccharomyces cerevisiae [Daugherty 1975]
- dimer (2 * 60000, SDS-PAGE); Bacillus subtilis [Maino 1974a]
- dimer (2 * 65000, SDS-PAGE); Pisum sativum [Matasova 1999]
- dimer (2 * 66000, SDS-PAGE); Zea mays [Popova 1998a]
- homodimer (2 * 60800, calculated from amino acid sequence); Salmonella enterica subsp. enterica serovar Typhimurium [Mehra-Chaudhary 2011]
- monomer (1 * 52000, SDS-PAGE); Pseudomonas aeruginosa [Ye 1994]
- monomer (1 * 56000, SDS-PAGE); Fusarium oxysporum [Kourtoglou 2011]
- monomer (1 * 58500, isozyme PGM1, SDS-PAGE); Homo sapiens [Fazi 1990, Accorsi 1989]
- monomer (1 * 59500, native enzyme, non-denaturing PAGE); Sphingobium chungbukense [Yoon 2008]
- monomer (1 * 62000, SDS-PAGE); Solanum tuberosum [Takamiya 1978]
- monomer (1 * 65000, SDS-PAGE); Lactococcus lactis [Qian 1994]
- monomer (1 * 65000, gel filtration); Acetivibrio thermocellus [Wang 2010]
- monomer (1 * 69000, isozyme PGM1, SDS-PAGE); Homo sapiens [Fazi 1990, Accorsi 1989]
- monomer (1 * 73000, SDS-PAGE); Oryctolagus cuniculus [Lee 1992]
- monomer (1* 61600, SDS-PAGE); Oryctolagus cuniculus [Chae 2000]
- tetramer (4 * 49850, protein encoded by gene TK1108, calculated); Thermococcus kodakarensis [Rashid 2004]
- trimer (3 * 28276, calculated, 3 * 28000, SDS-PAGE); Lactococcus lactis [Neves 2006]

Molecular weight:
- 105200 Da (dynamic light scattering); Salmonella enterica subsp. enterica serovar Typhimurium [Mehra-Chaudhary 2011]
- 109600 Da (analytical ultracentrifugation); Salmonella enterica subsp. enterica serovar Typhimurium [Mehra-Chaudhary 2011]
- 125000 Da (gel filtration); Pisum sativum [Matasova 1999]
- 130000 Da (phosphoglucomutase I and II, gel filtration); Bacillus subtilis [Maino 1974a]
- 132000 Da (gel filtration); Pisum sativum, Zea mays [Galloway 1994, Popova 1998a]
- 133000 Da (gel filtration); Zea mays [Popova 1998b]
- 210000 Da (gel filtration); Thermococcus kodakarensis [Rashid 2004]
- 28000 Da (3 * 28276, calculated, 3 * 28000, SDS-PAGE); Lactococcus lactis [Neves 2006]
- 28276 Da (3 * 28276, calculated, 3 * 28000, SDS-PAGE); Lactococcus lactis [Neves 2006]
- 29880 Da (calculated); Lactococcus lactis [Nogly 2012]
- 30000 Da (SDS-PAGE of purified alpha-PGM, with His-tag); Lactococcus lactis [Nogly 2012]
- 31633 Da (2 * 31633, sedimentation equilibrium in 6 M guanidine-HCl, sedimentation equilibrium in dodecyl sulfate and 2-mercaptoethanol, SDS-PAGE); Saccharomyces cerevisiae [Daugherty 1975]
- 47000 Da (FPLC gel filtration); Pseudomonas aeruginosa [Ye 1994]
- 49800 Da (x * 49800, about, sequence calculation); Sphingomonas sanxanigenens [Huang 2013]
- 49850 Da (4 * 49850, protein encoded by gene TK1108, calculated); Thermococcus kodakarensis [Rashid 2004]
- 50000 Da (SDS-PAGE); Pyrococcus horikoshii [Akutsu 2005]
- 52000 Da (1 * 52000, SDS-PAGE); Pseudomonas aeruginosa [Ye 1994]
- 56000 Da (1 * 56000, SDS-PAGE); Fusarium oxysporum [Kourtoglou 2011]
- 57500 Da (deduced from amino acid sequence); Sphingobium chungbukense [Yoon 2008]
- 58000 Da (SDS-PAGE); Sphingobium chungbukense [Yoon 2008]
- 58000-60000 Da (gel filtration, sucrose density gradient centrifugation); Cassia corymbosa [Small 1979]
- 58500 Da (isozyme PGM1, gel filtration, SDS-PAGE); Homo sapiens [Fazi 1990, Accorsi 1989]
- 59000 Da (1 * 59000 + 1 * 67000); Pisum sativum [Galloway 1994]
- 59500 Da (native enzyme, non-denaturing PAGE); Sphingobium chungbukense [Yoon 2008]
- 60000 Da (2 * 60000, SDS-PAGE); Bacillus subtilis [Maino 1974a]
- 60000 Da (calculation from sequence of cDNA); Oryctolagus cuniculus [Lee 1992]
- 60000 Da (gel filtration); Solanum tuberosum, Fusarium oxysporum [Takamiya 1978, Kourtoglou 2011]
- 60000 Da (sucrose density gradient centrifugation); Spinacia oleracea [Muehlbach 1978]
- 60800 Da (2 * 60800, calculated from amino acid sequence); Salmonella enterica subsp. enterica serovar Typhimurium [Mehra-Chaudhary 2011]
- 61000 Da (x * 61000, calculated); Crassostrea gigas [Tanguy 2006]
- 62000 Da (1 * 62000, SDS-PAGE); Solanum tuberosum [Takamiya 1978]
- 62000 Da (gel filtration); Oryctolagus cuniculus [Lee 1992]
- 63000 Da (x * 63000, deduced from nucleotide sequence); Zea mays [Manjunath 1998]
- 64900 Da (estimated from amino acid sequence); Acetivibrio thermocellus [Wang 2010]
- 65000 Da (2 * 65000, SDS-PAGE); Pisum sativum [Matasova 1999]
- 65000 Da (gel filtration); Acetivibrio thermocellus [Wang 2010]
- 65000 Da (gel filtration, SDS-PAGE, zymogram analysis); Lactococcus lactis [Qian 1994]
- 65600 Da (gel filtration, sucrose density gradient centrifugation, sedimentation equilibrium centrifugation); Saccharomyces cerevisiae [Daugherty 1975, Joshi 1982]
- 66000 Da (2 * 66000, SDS-PAGE); Zea mays [Popova 1998a]
- 66000 Da (His-tagged enzyme, SDS-PAGE); Trypanosoma cruzi [Penha 2009]
- 67000 Da (1 * 59000 + 1 * 67000); Pisum sativum [Galloway 1994]
- 69000 Da (isozyme PGM2, gel filtration, SDS-PAGE); Homo sapiens [Fazi 1990, Accorsi 1989]
- 73000 Da (1 * 73000, SDS-PAGE); Oryctolagus cuniculus [Lee 1992]
- 84300 Da (gel filtration); Lactococcus lactis [Neves 2006]

pH optimum:
- 5.6-7.5 (more than 50% of maximum activity within this range); Lactococcus lactis [Neves 2006]
- 6.5; Lactococcus lactis [Neves 2006]
- 6.5 (assay at); Saccharolobus solfataricus [Ray 2005]
- 7 (10mM Mg2+, 90°C); Thermococcus kodakarensis [Rashid 2004]
- 7 (assay at); Methanococcus maripaludis [Yu 1994]
- 7 (pH optimum for phosphomannomutase activity); Saccharina japonica [Zhang 2018]
- 7 (using 3-(N-morpholino)propanesulfonic acid buffer); Fusarium oxysporum [Kourtoglou 2011]
- 7.4; Sphingobium chungbukense [Yoon 2008]
- 7.4 (assay at); Mycobacterium tuberculosis [Chhabra 2012]
- 7.4-7.6; Homo sapiens [King 1974]
- 7.4-8 (depending on the substrate); Pseudomonas aeruginosa [Lee 2013]
- 7.5; Oryctolagus cuniculus, Cassia corymbosa [Hirose 1971, Small 1979]
- 7.5 (assay at); Saccharomyces cerevisiae [Walther 2012]
- 7.5 (pH optimum for phosphoglucomutase activity); Saccharina japonica [Zhang 2018]
- 7.5 (peak I enzyme); Solanum tuberosum [Takamiya 1978]
- 7.5 (purified enzyme in presence of Mg2+); Oryctolagus cuniculus [Najjar 1962]
- 7.5-9.2 (crude enzyme form); Oryctolagus cuniculus [Najjar 1962]
- 7.6 (assay at); Sphingomonas sanxanigenens [Huang 2013]
- 7.8-7.9; Spinacia oleracea [Muehlbach 1978]
- 7.9; Pisum sativum [Matasova 1999]
- 7.9 (peak II enzyme); Solanum tuberosum [Takamiya 1978]
- 8; Zea mays [Popova 1998a]
- 8 (isozymes PGM1 and PGM2); Homo sapiens [Fazi 1990, Accorsi 1989]
- 8.1 (phosphoglucomutase I and II); Bacillus subtilis [Maino 1974a]
- 8.3; Bacillus subtilis [Maino 1974b]
- 8.6; Pisum sativum [Galloway 1994]
- 8.8 (around pH 8.8); Acetivibrio thermocellus [Wang 2010]
- 9; Pyrococcus horikoshii [Akutsu 2005]

pH range:
- 6-7.5 (more than 50% activity between pH 6.0 and 7.5); Saccharina japonica [Zhang 2018]
- 6-8 (using 3-(N-morpholino)propanesulfonic acid buffer, the enzyme retains up to 90% of its initial activity); Fusarium oxysporum [Kourtoglou 2011]
- 6.8-8.3 (less than 50% of maximal activity above and below); Cassia corymbosa [Small 1979]
- 7-9; Sphingobium chungbukense [Yoon 2008]
- 7.5-10; Pyrococcus horikoshii [Akutsu 2005]
- 7.5-8.6 (phosphoglucomutase II); Bacillus subtilis [Maino 1974a]
- 7.5-9 (phosphoglucomutase I); Bacillus subtilis [Maino 1974a]

Temperature optimum:
- 30 °C; Saccharina japonica [Zhang 2018]
- 30 °C (assay at); Saccharomyces cerevisiae [Walther 2012]
- 30-40 °C (recombinant enzyme); Mycobacterium tuberculosis [Chhabra 2012]
- 35 °C; Zea mays, Pisum sativum [Popova 1998b, Matasova 1999]
- 37 °C (assay at); Methanococcus maripaludis [Yu 1994]
- 45 °C; Fusarium oxysporum [Kourtoglou 2011]
- 65 °C (assay at); Saccharolobus solfataricus [Ray 2005]
- 70 °C; Acetivibrio thermocellus [Wang 2010]
- 90 °C; Thermococcus kodakarensis [Rashid 2004]

Temperature range:
- 15-50 °C; Fusarium oxysporum [Kourtoglou 2011]
- 25-35 °C (more than 70% activity between 25 and 35°C); Saccharina japonica [Zhang 2018]
- 50-80 °C; Acetivibrio thermocellus [Wang 2010]

pI:
- 3.5 (isoelectric focusing); Fusarium oxysporum [Kourtoglou 2011]
- 5.47 (deduced from amino acid sequence); Zea mays [Manjunath 1998]
- 6.3 (calculated from amino acid sequence); Homo sapiens [Muenks 2017]
- 6.8 (calculated); Crassostrea gigas [Tanguy 2006]

pH stability:
- 5.5-7.4; Komagataeibacter xylinus [Kvam 1997]
- 6.5-7.4 (purified recombinant enzyme, stable at); Mycobacterium tuberculosis [Chhabra 2012]
- 7-10 (at pH 7.0 only 17.5% of the relative activity is recovered, the enzyme retains 14% of its initial activity after incubation at pH 10.0); Fusarium oxysporum [Kourtoglou 2011]
- 8 (unstable above); Oryctolagus cuniculus [Najjar 1962]

Thermal stability:
- 100 °C (50% activity after 5 min); Pyrococcus horikoshii [Akutsu 2005]
- 100 °C (highly stable, half-life of about 85 min in boiling water in presence of 10mM Mg2+); Thermococcus kodakarensis [Rashid 2004]
- 20 °C (12 h, 30% loss of activity); Lactococcus lactis [Qian 1994]
- 25 °C (stable at); Komagataeibacter xylinus [Kvam 1997]
- 30-60 °C (PGM is almost stable (12% loss of the activity) at 30°C for 60 min, while almost complete loss of activity is observed at 50 and 60°C after 10 min); Fusarium oxysporum [Kourtoglou 2011]
- 30-60 °C (the enzyme is stable at 30°C (compared to other temperatures) but loses most of its activity after incubation at 50 and 60°C for 10 min); Saccharina japonica [Zhang 2018]
- 37 °C (stable at); Komagataeibacter xylinus [Kvam 1997]
- 41 °C (at least 5 min stable); Saccharomyces cerevisiae [Daugherty 1975]
- 50 °C (15 min, 97% loss of activity); Lactococcus lactis [Qian 1994]
- 50 °C (30 min, 35% loss of activity); Komagataeibacter xylinus [Kvam 1997]
- 50 °C (no loss of activity after 3 min); Zea mays [Popova 1998a]
- 50 °C (phosphoglucomutase I, 30 min, 50% loss of activity, 80 min, 75% loss of activity); Bacillus subtilis [Maino 1974a]
- 50 °C (phosphoglucomutase II, 15 min, 50% loss of activity, 80 min, 95% loss of activity); Bacillus subtilis [Maino 1974a]
- 52 °C (isozyme PGM1, 10 min, 80% loss of activity); Homo sapiens [Fazi 1990]
- 52 °C (isozyme PGM1, 15 min, 90% loss of activity); Homo sapiens [Accorsi 1989]
- 52 °C (isozyme PGM2, 10 min, 50% loss of activity); Homo sapiens [Fazi 1990]
- 52 °C (isozyme PGM2, 15 min, 55% loss of activity); Homo sapiens [Accorsi 1989]
- 60-70 °C (at 60°C PGM is relatively stable and loses 10% of its initial activity after incubation for 8 h. At 70°C, it deactivates quickly with a half-life of 0.8 h. PGM at a concentration of 500 nM has a half-life of 30 h at 60°C, while 2 nM or 50 nM PGM loses nearly 100% of activity within 12 h. Thermostability of PGM at a low concentration (2 nM, 100 units/l) is enhanced by 12fold at 60°C with addition of 1 mg/ml bovine serum albumin, 0.1% (v/v) Triton X-100, 5 mM Mg2+, and 0.5 mM Mn2+); Acetivibrio thermocellus [Wang 2010]
- 65 °C (30 min, 90% loss of activity); Komagataeibacter xylinus [Kvam 1997]
- 95 °C (longer than 90 min stable); Pyrococcus horikoshii [Akutsu 2005]

Stability:
- at pH 7.5, the PGM activity in the HEPES buffer is 20% lower than in the Tris-HCl buffer; Acetivibrio thermocellus [Wang 2010]
- extremely unstable in crude extracts, protease sensitive, Bacillus subtilis 168 SR 22 can be used as a protease-negative mutant; Bacillus subtilis [Maino 1974b]
- freezing and thawing results in almost total loss of activity, freeze-dried enzyme stable; Komagataeibacter xylinus [Kvam 1997]
- loss of activity is observed when phosphate buffer is used in the pH range of 6.0-8.0; Fusarium oxysporum [Kourtoglou 2011]
- stable in 5 mM acetate buffer or 10 mM citrate buffer, pH 5.5, 4 C, but in 5 mM Tris-HCl buffer pH 7.4, 80% loss of activity per day; Saccharomyces cerevisiae [Daugherty 1975, Joshi 1982]

Storage:
- -70°C, requires EDTA to restore activity after storage; Pseudomonas aeruginosa [Ye 1994]
- -80°C, fast-frozen in LN2 and stored for 2 years without affecting the sample homogeneity; Lactococcus lactis [Nogly 2012]
- 0-4°C, 50% glycerol, 2-3 d, no loss of activity; Zea mays [Popova 1998a]
- 4-6°C, 0.05 M acetate buffer, pH 5.0, crystalline enzyme form, many months stable; Oryctolagus cuniculus [Najjar 1962]
- 4°C, crude enzyme extract, 0.2 mM EDTA, 10% glycerol, pH 6.5, 3-4 weeks stable; Bacillus subtilis [Maino 1974b]
- 4°C, purified enzyme, 75% saturated ammonium sulfate, 0.2 mM EDTA, 10% glycerol, pH 6.5, 3 months stable; Bacillus subtilis [Maino 1974b]
- 4°C, saturated ammonium sulfate, 0.1 M Na2HPO4-HCl, pH 7.0, 0.1 mM EDTA, 1 mM Mg2+, 3 months stable; Saccharomyces cerevisiae [Daugherty 1975, Joshi 1982]

Crystal structure:
- crystal structure at 2.7 A resolution; Oryctolagus cuniculus [Dai 1992]
- crystallization procedure, polyethyleneglycol-400, 1-4.5% must be included in crystal growth medium; Oryctolagus cuniculus [Ray 1992]
- crystallized with vapor diffusion, streak seeding, in ammonium sulfate solution, optimized crystals diffract to 1.5 A resolution; Lactococcus lactis [Nogly 2012]
- hanging drop vapor diffusion method, mutant enzyme D263Y crystals grow in solutions including lithium or ammonium sulfate (1.4-1.55 M) with 0.1 M buffer of either MES, pH 6.0, or Tris HCl, pH 7.5. Crystals of mutant enzyme D263G grow from 1.6 M ammonium sulfate, 0.1 M NaCl, and 0.1 M HEPES, pH 7.5; Homo sapiens [Stiers 2017]
- hanging drop vapor diffusion method, using 0.1 M Bis-Tris, pH 6.5, 0.2 M MgCl2, and 25% (w/v) PEG 3350; Salmonella enterica subsp. enterica serovar Typhimurium [Mehra-Chaudhary 2011]
- hanging drop vapor diffusion method, using 0.1 M Tris-HCl, pH 8.0, 10% (w/v) PEG 3350, 10 mM MgCl2 and 0.02% (w/v) NaN3; Leishmania major [Waugh 2016]
- hanging drop vapor diffusion, 12-15 mg/ml PMM/PGM in 10 mM MOPS, pH 7.0, 1.4 M sodium/potassium tartrate and 100 mM Na-HEPES, pH 7.5, crystals diffract to 1.75 A resolution; Pseudomonas aeruginosa [Regni 2000]
- in complex with inhibitor xylose 1-phosphate or slow substrate ribose 1-phosphate. Both ligands induce an interdomain rearrangement, using different enzyme-ligand interactions; Pseudomonas aeruginosa [Regni 2006a]
- phospho- and dephospho-enzyme in complex with reaction intermediate glucose 1,6-bisphosphate at 1.9 and 2.0 A; Pseudomonas aeruginosa [Regni 2006b]
- production of active enzyme-substrate/product complexes; Oryctolagus cuniculus [Ray 1991]
- purified recombinant detagged enzyme, hanging drop vapor diffusion and microseeding techniques, 1.3 to 1.4 M sodium/potassium tartrate and 100 mM HEPES, pH 7.5, X-ray diffraction structure determination and analysis at 1.8 A resolution, modeling; Pseudomonas aeruginosa [Lee 2014]
- purified recombinant untagged enzyme mutant H329A, from 1.2-1.6 M Na,K tartrate and 100 mM Na HEPES, pH 7.5, X-ray diffraction structure determination and analysis at 1.8 A resolution, modeling; Pseudomonas aeruginosa [Lee 2013]
- vapor diffusion method, using 12.5% (w/v) PEG 1000, 12.5% (w/v) PEG 3350, 12.5% 2-methyl-2,4-pentanediol, 30 mM MgCl2, 30 mM CaCl2 and 100 mM MOPS/HEPES pH 7.5; Xanthomonas citri pv. citri [Goto 2016]

Cloning:
- cloned and homologously overexpressed in Lactococcus lactis subsp. cremoris strain NZ9000, introducing 6xHis-tag; Lactococcus lactis [Nogly 2012]
- expressed as phosphomannomutase/phosphoglucomutase fusion protein in Escherichia coli Transetta (DE3) cells; Saccharina japonica [Zhang 2018]
- expressed in Eascherichia coli and Saccharomyces cerevisiae BY4741 wild type and pgm1DELTA/pgm2DELTA mutant strain; Giardia intestinalis [Mitra 2010]
- expressed in Escherichia coli; Trypanosoma cruzi [Penha 2009]
- expressed in Escherichia coli BL21 and Rosetta(DE3) cells; Homo sapiens [Bae 2014]
- expressed in Escherichia coli BL21(DE3) cells; Sphingobium chungbukense, Acetivibrio thermocellus, Toxoplasma gondii, Salmonella enterica subsp. enterica serovar Typhimurium, Homo sapiens, Brucella melitensis [Yoon 2008, Wang 2010, Imada 2010, Mehra-Chaudhary 2011, Stiers 2017, Zhang 2016]
- expressed in Escherichia coli Rosetta (DE3) cells; Ganoderma lucidum [Hu 2018]
- expressed in Saccharomyces cerevisiae strain JF645; Saccharomyces cerevisiae [Tiwari 2008]
- expression in Agrobacterium tumefaciens; Arabidopsis thaliana [Siddique 2009]
- expression in Escherichia coli; Entamoeba dispar, Komagataeibacter xylinus, Pseudomonas aeruginosa, Streptococcus iniae, Thermococcus kodakarensis, Pyrococcus horikoshii [Ortner 1997b, Kvam 1997, Naught 2003, Liu 2004, Buchanan 2005, Rashid 2004, Akutsu 2005]
- expression of cytosolic and plastidial isozymes in Nicotiana tabacum cv. Xanthi using the cauliflower mosaic virus 35S promoter. The transgenic plants expressing Arabidopsis plastidial PGM show 3.5-8.2fold higher enzyme activity compared to the wild-type, and leaf starch and sucrose contents increase 2.3-3.2fold and 1.3-1.4fold, respectively over wild-type levels, while transgenic plants expressing Arabidopsis cytosolic PGM show a 2.1-3.4fold increase in PGM activity over wild-type and a decrease of leaf starch content, but no change in sucrose content; Arabidopsis thaliana [Uematsu 2012]
- expression of N-terminally His-tagged enzyme in Escherichia coli strain BL21(DE3); Pseudomonas aeruginosa [Lee 2014]
- expression of the His-tagged wild-type and mutant enzymes in Escherichia coli strain BL21(DE3), expression of untagged mutant H329A in Escherichia coli strain BL21(DE3); Pseudomonas aeruginosa [Lee 2013]
- gene pgmA, sequence comparison, phylogenetic analysis and expression of His6-tagged enzyme in Escherichia coli strain BL21(DE3) in inclusion bodies; Mycobacterium tuberculosis [Chhabra 2012]
- gene pgmG, DNA and amino acid sequence determination and analysis, sequence comparisons and phylogenetic analysis, overexpression of the His-tagged enzyme in Escherichia coli strain BL21(DE3), cloning in Escherichia coli strain DH5alpha; Sphingomonas sanxanigenens [Huang 2013]
- genes pgm1, pgm2, and pgm3, cloning in Escherichia coli strain DH5alpha, expression of His-tagged enzymes in Escherichia coli strain BL21 (DE3); Saccharomyces cerevisiae [Walther 2012]
- overexpression in Escherichia coli; Pseudomonas aeruginosa, Oryctolagus cuniculus [Naught 2001, Chae 2000]
- overexpression of histidine-tagged fusion protein in Escherichia coli; Saccharolobus solfataricus [Ray 2005]

Enzyme: EC 5.4.2.2: phosphoglucomutase (alpha-D-glucose-1,6-bisphosphate-dependent).

References:
[Ray 1992] Ray, W.J. Effect of polyethylene glycol-400 at low concentrations on long-term growth of muscle phosphoglucomutase crystals from concentrated salt solutions (1992), Proteins, 14, 300-308.
[Dai 1992] Dai, J.B.; Liu, Y.; Ray, W.J.; Konno, M. The crystal structure of muscle phosphoglucomutase refined at 2.7-angstrom resolution (1992), J. Biol. Chem., 267, 6322-6337.
[Ortner 1997b] Ortner, S.; Binder, M.; Scheiner, O.; Wiedermann, G.; Duchene, M. Molecular and biochemical characterization of phosphoglucomutase from Entamoeba histolytica and Entamoeba dispar (1997), Mol. Biochem. Parasitol., 90, 121-129.
[Ye 1994] Ye, R.W.; Zielinski, N.A.; Chakrabarty, A.M. Purification and characterization of phosphomannomutase/phosphoglucomutase from Pseudomonas aeruginosa involved in biosynthesis of both alginate and lipopolysaccharide (1994), J. Bacteriol., 176, 4851-4877.
[Galloway 1994] Galloway, C.M.; Dugger, W.M. Purification and characterization of phosphoglucomutase from peas (1994), Physiol. Plant., 92, 479-486.
[Lee 1992] Lee, Y.S.; Marks, A.R.; Gureckas, N.; Lacro, R.; Nadal-Ginard, B.; Kim, D.H. Purification, characterization, and molecular cloning of a 60-kDa phosphoprotein in rabbit skeletal sarcoplasmic reticulum which is an isoform of phosphoglucomutase (1992), J. Biol. Chem., 267, 21080-21088.
[Ray 1991] Ray, W.J.; Puvathingal, J.M.; Liu, Y. Formation of substrate and transition-state analogue complexes in crystals of phosphoglucomutase after removing the crystallization salt (1991), Biochemistry, 30, 6875-6885.
[Fazi 1990] Fazi, A.; Piacentini, M.P.; Piatti, E.; Accorsi, A. Purification and partial characterization of the phosphoglucomutase isozymes from human placenta (1990), Prep. Biochem., 20, 219-240.
[Accorsi 1989] Accorsi, A.; Piatti, E.; Piacentini, M.P.; Gini, S.; Fazi, A. Isoenzymes of phosphoglucomutase from human blood cells: isolation and kinetic properties (1989), Prep. Biochem., 19, 251-271.
[Hirose 1971] Hirose, M.; Sugimoto, E.; Chiba, H. Studies on crystalline yeast phosphoglucomutase: fundamental properties and chemical modifications (1971), Biochim. Biophys. Acta, 250, 514-521.
[Maino 1974a] Maino, V.C.; Young, F.E. Regulation of glucosylation of teichoic acid. II. Partial characterization of phosphoglucomutase in Bacillus subtilis 168 (1974), J. Biol. Chem., 249, 5176-5181.
[Maino 1974b] Maino, V.C.; Young, F.E. Regulation of glucosylation of teichoic acid. I. Isolation of phosphoglucomutase in Bacillus subtilis 168 (1974), J. Biol. Chem., 249, 5169-5175.
[Najjar 1962] Najjar, V.A Phosphoglucomutase (1962), The Enzymes, 2nd Ed (Boyer, P. D. , Lardy, H. , Myrbäck, K. , eds. ), 6, 161-178.
[King 1974] King, J. Phosphoglucomutase (1974), Methods Enzym. Anal. , 3rd Ed. (Bergmeyer, H. U. , ed. ), 1, 826-829.
[Daugherty 1975] Daugherty, J.P.; Kraemer, W.F.; Joshi, J.G. Purification and properties of phosphoglucomutase from Fleischmann's yeast (1975), Eur. J. Biochem., 57, 115-126.
[Muehlbach 1978] Muehlbach, H.; Schnarrenberger, C. Properties and intracellular distribution of two phosphoglucomutases from spinach leaves (1978), Planta, 141, 65-70.
[Takamiya 1978] Takamiya, S.; Fukui, T. Phosphoglucomutase from potato tubers. Chemical and catalytical properties (1978), J. Biochem., 84, 569-574.
[Small 1979] Small, D.M.; Matheson, N.K. Phosphomannomutase and phosphoglucomutase in developing Cassia corymbosa seeds (1979), Phytochemistry, 18, 1147-1150.
[Joshi 1982] Joshi, J.G. Phosphoglucomutase from yeast (1982), Methods Enzymol., 89, 599-605.
[Kvam 1997] Kvam, C.; Olsvik, E.S.; McKinley-McKee, J.; Saether, O. Studies on recombinant Acetobacter xylinum alpha-phosphoglucomutase (1997), Biochem. J., 326, 197-203.
[Qian 1994] Qian, N.; Stanley, G.A.; Hahn-Hägerdal, B.; Radström, P. Purification and characterization of two phosphoglucomutases from Lactococcus lactis subsp. lactis and their regulation in maltose- and glucose-utilizing cells (1994), J. Bacteriol., 176, 5304-5311.
[Regni 2000] Regni, C.A.; Tipton, P.A.; Beamer, L.J. Crystallization and initial crystallographic analysis of phosphomannomutase/phosphoglucomutase from Pseudomonas aeruginosa (2000), Acta Crystallogr. Sect. D, 56, 761-762.
[Naught 2001] Naught, L.E.; Tipton, P.A. Kinetic mechanism and pH dependence of the kinetic parameters of Pseudomonas aeruginosa phosphomannomutase/phosphoglucomutase (2001), Arch. Biochem. Biophys., 396, 111-118.
[Popova 1998a] Popova, T.N.; Matasova, L.V.; Lapot'ko, A.A. Purification, separation and characterization of phosphoglucomutase and phosphomannomutase from maize leaves (1998), Biochem. Mol. Biol. Int., 46, 461-470.
[Naught 2003] Naught, L.E.; Regni, C.; Beamer, L.J.; Tipton, P.A. Roles of active site residues in Pseudomonas aeruginosa phosphomannomutase/phosphoglucomutase (2003), Biochemistry, 42, 9946-9951.
[Popova 1998b] Popova, T.N.; Matasova, L.V.; Lapot'ko, A.A. Purification and some catalytic properties of phosphoglucomutase from maize leaves (1998), Biochemistry (Moscow), 63, 697-701.
[Matasova 1999] Matasova, L.V.; Popova, T.N. Catalytic properties of phosphoglucomutase from pea chloroplasts (1999), Biochemistry (Moscow), 64, 774-779.
[Manjunath 1998] Manjunath, S.; Lee, C.H.; VanWinkle, P.; Bailey-Serres, J. Molecular and biochemical characterization of cytosolic phosphoglucomutase in maize. Expression during development and in response to oxygen deprivation (1998), Plant Physiol., 117, 997-1006.
[Chae 2000] Chae, Y.K.; Markley, J.L. Functional recombinant rabbit muscle phosphoglucomutase from Escherichia coli (2000), Protein Expr. Purif., 20, 124-127.
[Liu 2004] Liu, H.Y.; Wang, Z.; Regni, C.; Zou, X.; Tipton, P.A. Detailed kinetic studies of an aggregating inhibitor; inhibition of phosphomannomutase/phosphoglucomutase by disperse blue 56 (2004), Biochemistry, 43, 8662-8669.
[Buchanan 2005] Buchanan, J.T.; Stannard, J.A. Streptococcus iniae phosphoglucomutase is a virulence factor and a target for vaccine developement (2005), Infect. Immun., 73, 6935 - 6944.
[Rashid 2004] Rashid, N.; Kanai, T.; Atomi, H.; Imanaka, T. Among multiple phosphomannomutase gene orthologues, only one gene encodes a protein with phosphoglucomutase and phosphomannomutase activities in Thermococcus kodakaraensis (2004), J. Bacteriol., 186, 6070-6076.
[Akutsu 2005] Akutsu, J.; Zhang, Z.; Tsujimura, M.; Sasaki, M.; Yohda, M.; Kawarabayasi, Y. Characterization of a thermostable enzyme with phosphomannomutase/phosphoglucomutase activities from the hyperthermophilic archaeon Pyrococcus horikoshii OT3 (2005), J. Biochem., 138, 159-166.
[Regni 2006a] Regni, C.; Shackelford, G.S.; Beamer, L.J. Complexes of the enzyme phosphomannomutase/phosphoglucomutase with a slow substrate and an inhibitor (2006), Acta Crystallogr. Sect. F, F62, 722-726.
[Tanguy 2006] Tanguy, A.; Boutet, I.; Boudry, P.; Degremont, L.; Laroche, J.; Moraga, D. Molecular identification and expression of the phosphoglucomutase (PGM) gene from the Pacific oyster Crassostrea gigas (2006), Gene, 382, 20-27.
[Ray 2005] Ray, W.K.; Keith, S.M.; DeSantis, A.M.; Hunt, J.P.; Larson, T.J.; Helm, R.F.; Kennelly, P.J. A phosphohexomutase from the archaeon Sulfolobus solfataricus is covalently modified by phosphorylation on serine (2005), J. Bacteriol., 187, 4270-4275.
[Regni 2006b] Regni, C.; Schramm, A.M.; Beamer, L.J. The reaction of phosphohexomutase from Pseudomonas aeruginosa: structural insights into a simple processive enzyme (2006), J. Biol. Chem., 281, 15564-15571.
[Neves 2006] Neves, A.R.; Pool, W.A.; Castro, R.; Mingote, A.; Santos, F.; Kok, J.; Kuipers, O.P.; Santos, H. The alpha-phosphoglucomutase of Lactococcus lactis is unrelated to the alpha-D-phosphohexomutase superfamily and is encoded by the essential gene pgmH (2006), J. Biol. Chem., 281, 36864-36873.
[Tiwari 2008] Tiwari, A.; Bhat, J.P. Molecular characterization reveals that YMR278w encoded protein is environmental stress response homologue of Saccharomyces cerevisiae PGM2 (2008), Biochem. Biophys. Res. Commun., 366, 340-345.
[Yoon 2008] Yoon, S.; Park, S.; Kim, Y.; Shin, M.; Chong, C.; Choi, J. Cloning and characterization of phosphoglucomutase and phosphomannomutase derived from Sphingomonas chungbukensis DJ77 (2008), J. Biochem., 144, 507-512.
[Siddique 2009] Siddique, S.; Endres, S.; Atkins, J.M.; Szakasits, D.; Wieczorek, K.; Hofmann, J.; Blaukopf, C.; Urwin, P.E.; Tenhaken, R.; Grundler, F.M.; Kreil, D.P.; Bohlmann, H. Myo-inositol oxygenase genes are involved in the development of syncytia induced by Heterodera schachtii in Arabidopsis roots (2009), New Phytol., 184, 457-472.
[Penha 2009] Penha, L.L.; SantAnna, C.B.; Mendonca-Previato, L.; Cunha-e-Silva, N.L.; Previato, J.O.; Lima, A.P. Sorting of phosphoglucomutase to glycosomes in Trypanosoma cruzi is mediated by an internal domain (2009), Glycobiology, 19, 1462-1472.
[Wang 2010] Wang, Y.; Zhang, Y.H. A highly active phosphoglucomutase from Clostridium thermocellum: cloning, purification, characterization and enhanced thermostability (2010), J. Appl. Microbiol., 108, 39-46.
[Imada 2010] Imada, M.; Kawashima, S.; Kanehisa, M.; Takeuchi, T.; Asai, T. Characterization of alpha-phosphoglucomutase isozymes from Toxoplasma gondii (2010), Parasitol. Int., 59, 206-210.
[Kourtoglou 2011] Kourtoglou, E.; Anasontzis, G.; Mamma, D.; Topakas, E.; Hatzinikolaou, D.; Christakopoulos, P. Constitutive expression, purification and characterization of a phosphoglucomutase from Fusarium oxysporum (2011), Enzyme Microb. Technol., 48, 217-224.
[Mitra 2010] Mitra, S.; Cui, J.; Robbins, P.W.; Samuelson, J. A deeply divergent phosphoglucomutase (PGM) of Giardia lamblia has both PGM and phosphomannomutase activities (2010), Glycobiology, 20, 1233-1240.
[Mehra-Chaudhary 2011] Mehra-Chaudhary, R.; Mick, J.; Tanner, J.J.; Henzl, M.T.; Beamer, L.J. Crystal structure of a bacterial phosphoglucomutase, an enzyme involved in the virulence of multiple human pathogens (2011), Proteins, 79, 1215-1229.
[Nogly 2012] Nogly, P.; Castro, R.; de Rosa, M.; Neves, A.R.; Santos, H.; Archer, M. Production and crystallization of alpha-phosphoglucomutase from Lactococcus lactis (2012), Acta Crystallogr. Sect. F, 68, 1113-1115.
[Huang 2013] Huang, H.; Li, X.; Wu, M.; Wang, S.; Li, G.; Ma, T. Cloning, expression and characterization of a phosphoglucomutase/phosphomannomutase from sphingan-producing Sphingomonas sanxanigenens (2013), Biotechnol. Lett., 35, 1265-1270.
[Lee 2013] Lee, Y.; Mehra-Chaudhary, R.; Furdui, C.; Beamer, L.J. Identification of an essential active-site residue in the alpha-D-phosphohexomutase enzyme superfamily (2013), FEBS J., 280, 2622-2632.
[Walther 2012] Walther, T.; Baylac, A.; Alkim, C.; Vax, A.; Cordier, H.; Francois, J.M. The PGM3 gene encodes the major phosphoribomutase in the yeast Saccharomyces cerevisiae (2012), FEBS Lett., 586, 4114-4118.
[Yu 1994] Yu, J.P.; Ladapo, J.; Whitman, W.B. Pathway of glycogen metabolism in Methanococcus maripaludis (1994), J. Bacteriol., 176, 325-332.
[Lee 2014] Lee, Y.; Villar, M.T.; Artigues, A.; Beamer, L.J. Promotion of enzyme flexibility by dephosphorylation and coupling to the catalytic mechanism of a phosphohexomutase (2014), J. Biol. Chem., 289, 4674-4682.
[Uematsu 2012] Uematsu, K.; Suzuki, N.; Iwamae, T.; Inui, M.; Yukawa, H. Expression of Arabidopsis plastidial phosphoglucomutase in tobacco stimulates photosynthetic carbon flow into starch synthesis (2012), J. Plant Physiol., 169, 1454-1462.
[Chhabra 2012] Chhabra, G.; Mathur, D.; Dixit, A.; Garg, L.C. Heterologous expression and biochemical characterization of recombinant alpha phosphoglucomutase from Mycobacterium tuberculosis H37Rv (2012), Protein Expr. Purif., 85, 117-124.
[Hu 2018] Hu, Y.; Li, M.; Wang, S.; Yue, S.; Shi, L.; Ren, A.; Zhao, M. Ganoderma lucidum phosphoglucomutase is required for hyphal growth, polysaccharide production, and cell wall integrity (2018), Appl. Microbiol. Biotechnol., 102, 1911-1922 .
[Goto 2016] Goto, L.; Vessoni Alexandrino, A.; Malvessi Pereira, C.; Silva Martins, C.; D'Muniz Pereira, H.; Brandao-Neto, J.; Marques Novo-Mansur, M. Structural and functional characterization of the phosphoglucomutase from Xanthomonas citri subsp. citri (2016), Biochim. Biophys. Acta, 1864, 1658-1666 .
[Waugh 2016] Waugh, B.; Sen, U.; Banerjee, R. Crystal structure of phosphoglucomutase from Leishmania major at 3.5 A resolution (2016), Biochimie, 121, 102-111 .
[Stiers 2017] Stiers, K.M.; Graham, A.C.; Kain, B.N.; Beamer, L.J. Asp263 missense variants perturb the active site of human phosphoglucomutase 1 (2017), FEBS J., 284, 937-947 .
[Bae 2014] Bae, E.; Kim, H.E.; Koh, E.; Kim, K.S. Phosphoglucomutase1 is necessary for sustained cell growth under repetitive glucose depletion (2014), FEBS Lett., 588, 3074-3080 .
[Zhou 2018] Zhou, J.; Bai, Y.; Dai, R.; Guo, X.; Liu, Z.H.; Yuan, S. Improved polysaccharide production by homologous co-overexpression of phosphoglucomutase and UDP glucose pyrophosphorylase genes in the mushroom Coprinopsis cinerea (2018), J. Agric. Food Chem., 66, 4702-4709 .
[Zhang 2018] Zhang, P.; Shao, Z.; Li, L.; Liu, S.; Yao, J.; Duan, D. Molecular characterisation and biochemical properties of phosphomannomutase/phosphoglucomutase (PMM/PGM) in the brown seaweed Saccharina japonica (2018), J. Appl. Phycol., 30, 2687-2696 .
[Muenks 2017] Muenks, A.G.; Stiers, K.M.; Beamer, L.J. Sequence-structure relationships, expression profiles, and disease-associated mutations in the paralogs of phosphoglucomutase 1 (2017), PLoS ONE, 12, e0183563 .
[Zhang 2016] Zhang, Y.; Li, T.; Zhang, J.; Li, Z.; Zhang, Y.; Wang, Z.; Feng, H.; Wang, Y.; Chen, C.; Zhang, H. The Brucella melitensis M5-90 phosphoglucomutase (PGM) mutant is attenuated and confers protection against wild-type challenge in BALB/c mice (2016), World J. Microbiol. Biotechnol., 32, 58 .